Target: MIOS
Organism: Homo sapiens
Identifier: Q9NXC5
Protein name: GATOR2 complex protein MIOS

Regulation collected from pathway and interaction resources:
- CASTOR1 (Cytosolic arginine sensor for mTORC1 subunit 1) inhibits MIOS [HINT, IntAct, KEGG; PMID 26972053, 27487210, 33961781]
- SESN2 (Sestrin-2) inhibits MIOS [HINT, IntAct, KEGG; PMID 25263562, 26586190, 28199315]
- AR (Androgen receptor) regulates transcription of MIOS [HTRIdb; PMID 20610535]
- Binding partners, no direction known: WDR24 [HINT, IntAct; PMID 25263562, 26449471, 26586190, 26972053, 28199315, 35831510]

Intercellular roles and location: intracellular